# rno-miR-106b-5p

Organism: Rattus norvegicus
Source: miRTarBase
Content: experimentally tested microRNA to target interactions; genes are those of the organism named

Repressed targets with strong evidence (2):
- Mcl1 (MCL1 apoptosis regulator, BCL2 family member): Luciferase reporter assay; PMID 27023223
- Rb1 (RB transcriptional corepressor 1): Flow, Immunohistochemistry, Luciferase reporter assay, Microarray, qRT-PCR, Western blot; PMID 27507706
